Caption: Mechanism pattern diagram. Cerebral ischemic preconditioning stimulates APA events in ATP2B1, which adapts to stress response and plays a neuroprotective role by regulating the level of Ca2+ in platelet homeostasis pathway and activating GABAB pathway.
Paper: Endogenous neuroprotective mechanism of ATP2B1 in transcriptional regulation of ischemic preconditioning. Jinggui Gao, et al. Am J Transl Res. 2021;13(3):1170-1183. PMC8014370, F7
Pathway figure: Mechanism pattern diagram
